Metabolic pathways with different expression profiles in  and  populations at 12
Phenotypic and Transcriptional Analysis of Divergently Selected Maize Populations Reveals the Role of Developmental Timing in Seed Size Determination. Rajandeep S. Sekhon, et al. Plant Physiol. 2014 Jun;165(2):658-669. PMC4044855, F4

Metabolic pathways with different expression profiles in and populations at 12 . Log2 ratios for average microarray-based expression in and were loaded into MapMan to generate the overview. Each square represents an at least 2-fold differentially expressed transcript. On the log2 scale ranging between 3 and −3, dark blue color represents 8-fold or more expression in seeds while dark red color signifies 8-fold or more expression in . CHO, Carbohydrate; OPP, oxidative pentose phosphate pathway.
